SAMD4B (sterile alpha motif domain containing 4B)
Homo sapiens, CollecTRI2

Regulator class: candidate transcription cofactor
Content: signed links from curated resources and from text mining of abstracts (ExTRI2); counts in brackets are statements of an increase or a decrease

Repressed targets (3):
- CDKN1A (cyclin dependent kinase inhibitor 1A): ExTRI2; PMID 20510020
- NANOS1 (nanos C2HC-type zinc finger 1): ExTRI2 (0 up, 2 down); PMID 26609159
- TP53 (tumor protein p53): ExTRI2; PMID 20510020
